VCAM1 (vascular cell adhesion molecule 1)
Signalling relations curated in SPIKE. Organism: Homo sapiens.

Upstream: MIR126 inhibits (-) VCAM1 [Harris 2008, PMID 18227515]
Upstream: AP-1_I activates (+) VCAM1 by transcription regulation [Park 2003, PMID 12479867] [Lin 1996, PMID 9125308] [Kacimi 1998, PMID 9529162]
Upstream: NFkB activates (+) VCAM1 by transcription regulation [Costanzo 2003, PMID 12704649]